# 4-oxocyclohexanecarboxylate 2-dehydrogenase
KEGG ortholog K27500
Symbol: chcC1
EC: 1.17.3.5

## Reactions catalysed
- 4-Oxocyclohexanecarboxylate + Oxygen <=> 4-Oxocyclohex-2-ene-1-carboxylate + Hydrogen peroxide (R13285)

## Pathways
- Benzoate degradation (map00362)
- Microbial metabolism in diverse environments (map01120)

## Functional classification
- Enzymes > 1. Oxidoreductases > 1.17  Acting on CH or CH2 groups > 1.17.3  With oxygen as acceptor > 1.17.3.5  4-oxocyclohexanecarboxylate 2-dehydrogenase

## Cross-references
- COG: COG1053

## References
- Yamamoto T et al. Identification and characterization of a chc gene cluster responsible for the aromatization pathway of cyclohexanecarboxylate degradation in Sinomonas cyclohexanicum ATCC 51369. J Biosci Bioeng 132:621-629 (2021) doi:10.1016/j.jbiosc.2021.08.013
